Relations of Homo sapiens H2AC14 in PhosphoSitePlus, through Pathway Commons

H2AC14 has its phosphorylation controlled by DCAF1 [PMID 18669648, 20068231, 21712546, 22617229, 23186163, 37760992].